RHEA:70503: prenyl-diphosphate phosphatase

Enzyme classification: EC 3.6.1.76, prenyl-diphosphate phosphatase
Equation: isopentenyl diphosphate + H2O = isopentenyl phosphate + phosphate + H(+)
Left side:
- isopentenyl diphosphate [isopentenyl diphosphate(3−)]: CHEBI:128769; formula C5H9O7P2, charge -3; SMILES C=C(C)CCOP(=O)([O-])OP(=O)([O-])[O-]
- H2O [water]: CHEBI:15377; formula H2O, charge 0; SMILES O
Right side:
- isopentenyl phosphate [isopentenyl phosphate(2−)]: CHEBI:65078; formula C5H9O4P, charge -2; SMILES C=C(C)CCOP(=O)([O-])[O-]
- phosphate [hydrogenphosphate]: CHEBI:43474; formula HO4P, charge -2; SMILES O=P([O-])([O-])O
- H(+) [hydron]: CHEBI:15378; formula H, charge 1; SMILES [H+]
Reaction SMILES (left to right): C=C(C)CCOP(=O)([O-])OP(=O)([O-])[O-].[H]O[H]>>C=C(C)CCOP(=O)([O-])[O-].O=P([O-])([O-])O.[H+]
Status: approved, chemically balanced.
Cross-references: MetaCyc RXN-22772; KEGG R13127

Enzymes curated in Swiss-Prot (7 proteins, 5 organisms):
- Homo sapiens (Human): NUDT18, 8-oxo-dGDP phosphatase NUDT18 (Q6ZVK8; physiological direction left-to-right; experimental; PMID:38944687); NUDT15, Nucleotide triphosphate diphosphatase NUDT15 (Q9NV35; physiological direction left-to-right; experimental; PMID:38944687)
- Methanosarcina mazei (strain ATCC BAA-159 / DSM 3647 / Goe1 / Go1 / JCM 11833 / OCM 88) (Methanosarcina frisia): MM_2582, Prenyl-diphosphate phosphatase (Q8PTX6; physiological direction left-to-right; experimental; PMID:34864834)
- Danio rerio (Zebrafish) (Brachydanio rerio): nudt18, 8-oxo-dGDP phosphatase NUDT18 (Q568Q0; physiological direction left-to-right; by similarity)
- Mus musculus (Mouse): Nudt18, 8-oxo-dGDP phosphatase NUDT18 (Q3U2V3; physiological direction left-to-right; by similarity); Nudt15, Nucleotide triphosphate diphosphatase NUDT15 (Q8BG93; physiological direction left-to-right; by similarity)
- Rattus norvegicus (Rat): Nudt18, 8-oxo-dGDP phosphatase NUDT18 (Q641Y7; physiological direction left-to-right; by similarity)

Literature: PMID:38944687, PMID:34864834
